Compound: 1-(5-O-Phospho-beta-D-ribofuranosyl)-5-(sulfanylcarbonyl)pyridin-1-ium-3-carbonyl adenylate
KEGG compound C21879

Properties:
Formula: C22H27N6O16P2S
Exact mass: 725.0679
Mol weight: 725.50

Reactions:
ATP + Pyridinium-3-carboxy-5-thiocarboxylic acid mononucleotide <=> Diphosphate + 1-(5-O-Phospho-beta-D-ribofuranosyl)-5-(sulfanylcarbonyl)pyridin-1-ium-3-carbonyl adenylate (R12063, EC 4.4.1.37, 4.4.1.45)
1-(5-O-Phospho-beta-D-ribofuranosyl)-5-(sulfanylcarbonyl)pyridin-1-ium-3-carbonyl adenylate + [Protein]-L-cysteine <=> AMP + [Protein]-S-[1-(5-O-phosphono-beta-D-ribofuranosyl)-5-(sulfanylcarbonyl)pyridin-1-ium-3-carbonyl]-L-cysteine (R12064, EC 4.4.1.37)
[Protein]-L-cysteine + 1-(5-O-Phospho-beta-D-ribofuranosyl)-5-(sulfanylcarbonyl)pyridin-1-ium-3-carbonyl adenylate + Reduced acceptor <=> [Protein]-L-cysteine + Pyridinium-3,5-bisthiocarboxylate mononucleotide + AMP + Acceptor (R13533, EC 4.4.1.45)
